LexA regulon
Shewanella halifaxensis HAW-EB4, RegPrecise 3

Biological process: SOS response
Effector: DNA damage
Regulator family: LexA
Regulator locus tag: Shal_0260
Regulog: LexA - Shewanellaceae
Regulator type: Transcription factor
Regulation mode: repressor
Size: 18 genes in 12 operons
Method: comparative genomics reconstruction; positions are relative to the first gene's start codon

Regulated operons:
- lexA-sulA. Sites: TACTGTATATACTGACAGGT at -45 (score 4.9); TACTGTATAGAAAGACAGGG at -26 (score 4.9). Genes: lexA (Shal_0260): SOS-response repressor and protease LexA (EC 3.4.21.88); sulA (Shal_0259): Cell division inhibitor sulA.
- umuD-umuC. Site: TACTGTACAAATATACAGTT at -35 (score 5.7). Genes: umuD (Shal_2170): DNA polymerase V, subunit UmuD; umuC (Shal_2169): DNA polymerase V, subunit UmuC.
- umuD-umuC. Site: TACTGTATAAAAATACAGTG at -34 (score 5.9). Genes: umuD (Shal_2184): DNA polymerase V, subunit UmuD; umuC (Shal_2183): DNA polymerase V, subunit UmuC.
- recA. Site: TACTGTATGATTGTACAGTA at -124 (score 5.6). Genes: recA (Shal_1232): Recombinase A.
- topB. Site: TACTGTTAATTTATACAGTA at -36 (score 5.9). Genes: topB (Shal_2636): DNA topoisomerase III (EC 5.99.1.2).
- recG. Site: ATATGTATAAATTTACAGTG at -21 (score 4.8). Genes: recG (Shal_0385): ATP-dependent DNA helicase RecG (EC 3.6.1.-).
- recN. Sites: TACTGTATAGATAAACAGTA at -62 (score 5.8); TACTGTTTAACTATACAGTG at -40 (score 5.5). Genes: recN (Shal_1212): DNA repair protein RecN.
- dinG-SO1818-SO1817. Site: CACTGTTATTATGTACAGCA at -43 (score 5.4). Genes: dinG (Shal_2730): ATP-dependent helicase DinG/Rad3; SO1818 (Shal_2731): protein of unknown function DUF81; SO1817 (Shal_2732): Primosomal replication protein N prime-like protein.
- yebG-yebR. Site: TACTGTATATAAAAACAGTG at -31 (score 6). Genes: yebG (Shal_2367): SOS regulon DNA damage-inducible protein; yebR (Shal_2366): COG1956, GAF domain-containing protein.
- dinB. Site: TACTGTTTTTATATACAGTA at -44 (score 6.1). Genes: dinB (Shal_3176): DNA polymerase IV (EC 2.7.7.7).
- ogr. Site: TACTGTTCAAAAACACAGTA at -63 (score 5.3). Genes: ogr (Shal_1316): phage transcriptional activator, Ogr/delta.
- xerC. Site: TACTGTATAGATAAACAGTG at -35 (score 5.7). Genes: xerC (Shal_1634): Integron integrase IntI2.
